# narL regulon

Organism: Escherichia coli str. K-12 substr. MG1655
Source: Abasy Atlas

Activated targets (38):
- poxB (b0871), pyruvate oxidase monomer: strong evidence
- ydeP (b1501), acid resistance protein: strong evidence
- nirD (b3366), nitrite reductase, small subunit: strong evidence
- moeA (b0827), molybdopterin molybdenumtransferase: weak evidence
- nirC (b3367), nitrite transporter NirC: strong evidence
- nirB (b3365), nitrite reductase, large subunit: strong evidence
- moeB (b0826), molybdopterin-synthase adenylyltransferase: weak evidence
- nuoB (b2287), NADH:ubiquinone oxidoreductase, chain B: weak evidence
- nuoC (b2286), NADH:ubiquinone oxidoreductase, chain CD: weak evidence
- nuoA (b2288), NADH:ubiquinone oxidoreductase, membrane subunit A: weak evidence
- nuoF (b2284), NADH:ubiquinone oxidoreductase, chain F: weak evidence
- nuoG (b2283), NADH:ubiquinone oxidoreductase, chain G: weak evidence
- nuoE (b2285), NADH:ubiquinone oxidoreductase, chain E: weak evidence
- nuoJ (b2280), NADH:ubiquinone oxidoreductase, membrane subunit J: weak evidence
- nuoK (b2279), NADH:ubiquinone oxidoreductase, membrane subunit K: weak evidence
- nuoH (b2282), NADH:ubiquinone oxidoreductase, membrane subunit H: weak evidence
- nuoI (b2281), NADH:ubiquinone oxidoreductase, chain I: weak evidence
- nuoN (b2276), NADH:ubiquinone oxidoreductase, membrane subunit N: weak evidence
- nuoL (b2278), NADH:ubiquinone oxidoreductase, membrane subunit L: weak evidence
- nuoM (b2277), NADH:ubiquinone oxidoreductase, membrane subunit M: weak evidence
- hcr (b0872), NADH oxidoreductase: strong evidence
- hcp (b0873), hybrid-cluster protein: strong evidence
- ytfE (b4209), protein involved in repair of stress-damaged iron-sulfur clusters: weak evidence
- yeaR (b1797), conserved protein: strong evidence
- cydC (b0886), glutathione / L-cysteine efflux transporter - CydC subunit: weak evidence
- cydD (b0887), glutathione / L-cysteine efflux transporter - CydD subunit: weak evidence
- cysG (b3368), CysG: strong evidence
- fdnG (b1474), formate dehydrogenase N, α subunit: strong evidence
- fdnH (b1475), formate dehydrogenase N, β subunit: strong evidence
- fdnI (b1476), formate dehydrogenase N, γ subunit: strong evidence
- yoaG (b1796), predicted protein: strong evidence
- ogt (b1335), O6-alkylguanine-DNA-alkyltransferase: strong evidence
- narS, ncRNA: strong evidence
- narI (b1227), nitrate reductase A, γ subunit: strong evidence
- narH (b1225), nitrate reductase A, β subunit: strong evidence
- narK (b1223), nitrate:nitrite antiporter NarK: strong evidence
- narJ (b1226), molybdenum cofactor assembly chaperone subunit (δ subunit) of nitrate reductase 1: strong evidence
- narG (b1224), nitrate reductase A, α subunit: strong evidence

Repressed targets (80):
- torD (b0998), chaperone protein for trimethylamine-N-oxide oxidoreductase I: strong evidence
- norW (b2711), NADH:flavorubredoxin reductase: weak evidence
- aspA (b4139), AspA: strong evidence
- torC (b0996), TorC trimethylamine N-oxide reductase, cytochrome c-type subunit: strong evidence
- dmsD (b1591), DMS reductase maturation protein: strong evidence
- dmsA (b0894), dimethyl sulfoxide reductase, chain A: strong evidence
- torA (b0997), trimethylamine N-oxide reductase, catalytic subunit: strong evidence
- norV (b2710), flavorubredoxin: weak evidence
- ompW (b1256), OmpW, outer membrane protein: strong evidence
- frdA (b4154), fumarate reductase flavoprotein: strong evidence
- frdB (b4153), fumarate reductase iron-sulfur protein: strong evidence
- frdC (b4152), fumarate reductase membrane protein: strong evidence
- frdD (b4151), fumarate reductase membrane protein: strong evidence
- fumB (b4122), fumarase B monomer: weak evidence
- dmsB (b0895), dimethyl sulfoxide reductase, chain B: strong evidence
- dmsC (b0896), dimethyl sulfoxide reductase, chain C: strong evidence
- dcuA (b4138), dicarboxylate transporter DcuA: strong evidence
- dcuB (b4123), dicarboxylate transporter DcuB: weak evidence
- caiF (b0034), CaiF: strong evidence
- ccmH (b2194), CcmH: strong evidence
- ccmE (b2197), membrane anchored periplasmic heme chaperone CcmE: strong evidence
- ccmD (b2198), protoheme IX ABC transporter - membrane subunit CcmD: strong evidence
- ccmF (b2196), cytochrome c-type biogenesis protein: strong evidence
- ccmA (b2201), protoheme IX ABC transporter - ATP binding subunit: strong evidence
- dcuR (b4124), DcuR transcriptional activator: strong evidence
- dcuS (b4125), DcuS sensory histidine kinase: strong evidence
- dpiA (b0620), DpiA: weak evidence
- fdhF (b4079), formate dehydrogenase H: strong evidence
- citX (b0614), apo-citrate lyase phosphoribosyl-dephospho-CoA transferase: weak evidence
- napG (b2205), ferredoxin-type protein: strong evidence
- napF (b2208), ferredoxin-type protein: strong evidence
- napD (b2207), signal peptide-binding chaperone for NapA: strong evidence
- napC (b2202), periplasmic nitrate reductase, cytochrome c protein: strong evidence
- napB (b2203), subunit of periplasmic nitrate reductase, cytochrome c550 protein: strong evidence
- napA (b2206), large subunit of periplasmic nitrate reductase, molybdoprotein: strong evidence
- citC (b0618), citrate lyase synthetase: weak evidence
- citD (b0617), citrate lyase, acyl carrier γ subunit: weak evidence
- citE (b0616), citrate lyase, citryl-ACP lyase β subunit: weak evidence
- citF (b0615), citrate lyase, citrate-ACP transferase α subunit: weak evidence
- citG (b0613), triphosphoribosyl-dephospho-CoA synthase: weak evidence
- hybG (b2990), hydrogenase 2 accessory protein: weak evidence
- hybF (b2991), protein involved with the maturation of hydrogenases 1 and 2: weak evidence
- hybE (b2992), hydrogenase 2-specific chaperone: weak evidence
- hybD (b2993), predicted maturation peptidase for hydrogenase 2: weak evidence
- hybC (b2994), hydrogenase 2, large subunit: weak evidence
- hybB (b2995), predicted hydrogenase 2 cytochrome b type component: weak evidence
- hybA (b2996), hydrogenase 2 4Fe-4S ferredoxin-type component: weak evidence
- hybO (b2997), hydrogenase 2, small subunit: weak evidence
- pflB (b0903), PflB: strong evidence
- ccmC (b2199), protoheme IX ABC transporter - membrane subunit CcmC: strong evidence
- ynfH (b1590), oxidoreductase, predicted membrane anchor subunit: strong evidence
- ynfG (b1589), oxidoreductase, predicted Fe-S subunit: strong evidence
- ynfF (b1588), oxidoreductase subunit: strong evidence
- ynfE (b1587), oxidoreductase subunit: strong evidence
- ccmB (b2200), protoheme IX ABC transporter - membrane subunit CcmB: strong evidence
- napH (b2204), ferredoxin-type protein: strong evidence
- focA (b0904), formate channel FocA: strong evidence
- ubiC (b4039), chorismate lyase: strong evidence
- ubiA (b4040), 4-hydroxybenzoate octaprenyltransferase: strong evidence
- nikB (b3477), nickel ABC transporter - membrane subunit: strong evidence
- nikC (b3478), nickel ABC transporter - membrane subunit: strong evidence
- nikA (b3476), nickel ABC transporter - periplasmic binding protein: strong evidence
- nikD (b3479), nickel ABC transporter - ATP binding subunit: strong evidence
- nikE (b3480), nickel ABC transporter - ATP binding subunit: strong evidence
- nikR (b3481), NikR DNA-binding transcriptional repressor, Ni-binding: strong evidence
- dpiB (b0619), DpiB sensory histidine kinase: weak evidence
- adhE (b1241), AdhE: weak evidence
- dsbE (b2195), thiol:disulfide oxidoreductase CcmG: strong evidence
- ydhY (b1674), predicted 4Fe-4S ferredoxin-type protein: strong evidence
- ydhX (b1671), predicted 4Fe-4S ferredoxin-type protein: strong evidence
- ydhW (b1672), predicted protein: strong evidence
- ydhV (b1673), predicted oxidoreductase: strong evidence
- ydhU (b1670), predicted cytochrome: strong evidence
- ydhT (b1669), conserved protein: strong evidence
- hyaB (b0973), hydrogenase 1, large subunit: weak evidence
- hyaC (b0974), hydrogenase 1, b-type cytochrome subunit: weak evidence
- hyaA (b0972), hydrogenase 1, small subunit: weak evidence
- hyaF (b0977), protein involved in nickel incorporation into hydrogenase 1 proteins: weak evidence
- hyaD (b0975), protein involved in processing of HyaA and HyaB proteins: weak evidence
- hyaE (b0976), protein involved in quality control of HyaA: weak evidence

Targets with both effects (7):
- nrfB (b4071), formate-dependent nitrite reductase - penta-heme cytochrome c: strong evidence
- nrfF (b4075), activator of formate-dependent nitrite reductase complex: strong evidence
- nrfG (b4076), NrfG: strong evidence
- nrfD (b4073), formate dependent nitrate reductase - NrfD subunit: strong evidence
- nrfE (b4074), formate-dependent nitrite reductase; possible assembly function: strong evidence
- nrfC (b4072), formate-dependent nitrite reductase, 4Fe-4S subunit: strong evidence
- nrfA (b4070), formate dependent nitrite reductase - NrfA subunit: strong evidence

Regulator gene: b1221, DNA-binding transcriptional dual regulator NarL
